# Aminoacetaldehyde
KEGG compound C06735
Also called: 2-Aminoacetaldehyde

[Properties]
  Formula: C2H5NO
  Exact mass: 59.0371
  Mol weight: 59.07

[Reactions]
  Taurine + 2-Oxoglutarate + Oxygen <=> Sulfite + Aminoacetaldehyde + Succinate + CO2 (R05320, EC 1.14.11.17)
  2-Aminomalonate semialdehyde <=> Aminoacetaldehyde + CO2 (R06830, EC 1.1.1.276, 1.1.1.387)
  L-Serine + NADP+ <=> Aminoacetaldehyde + CO2 + NADPH + H+ (R10984, EC 1.1.1.276)
  L-Serine + NAD+ <=> Aminoacetaldehyde + CO2 + NADH + H+ (R10986, EC 1.1.1.387)

[Pathways]
  Taurine and hypotaurine metabolism (map00430)

[Cross-references]
  CAS: 6542-88-7
  PubChem: 8957
  ChEBI: 17628
  PDB-CCD: GLZ[PDBj]
  NIKKAJI: J24.178D
